lclat1 (ZFIN:ZDB-GENE-081211-2)
Organism: Danio rerio
Type: Gene Ontology causal activity model

Annotated activities:
- lclat1 acts causally upstream of or within hemangioblast cell differentiation [PMID 18388326]
- lclat1 acts causally upstream of or within endothelial cell development [PMID 18388326]
- lclat1 acts causally upstream of or within embryonic hemopoiesis [PMID 18388326]